BioModels BIOMD0000000584: Mandlik2015 - Tristable genetic circuit of Leishmania

Organism: Leishmania
Publication: PMID 26264745
Annotated as: GO:0006665

Compartments: DefaultCompartment (size 1)

Species
- AUR1: initial 10; fixed
- IPTG: initial 10000
- LACI: initial 10; fixed
- LAMDAR: initial 10; fixed
- SLS1: initial 10; fixed
- SLS4: initial 10; fixed
- TETR: initial 10; fixed
- as1: initial 10; fixed
- ia1_ActiveTF: initial 100
- ia1_InactiveTF: initial 100
- ope1: initial 5; fixed
- p1: initial 10
- p2: initial 10
- p3: initial 10
- pAUR1: initial 10
- pSLS1: initial 10
- pSLS4: initial 10
- proAUR1: initial 0
- proLACI: initial 0
- proLAMDAR: initial 0
- proSLS1: initial 0
- proSLS4: initial 0
- proTETR: initial 0
- rs1: initial 10; fixed
- rs2: initial 10; fixed
- rs3: initial 10; fixed
- rs4: initial 10; fixed
- rs5: initial 10; fixed
- rs6: initial 10; fixed
- ter1: initial 10
- ter2: initial 10
- ter3: initial 10
- ter4: initial 10
- ter5: initial 10
- ter6: initial 10

Reactions
1. pp1_v1: (nothing) => proSLS1
   rate = 1
2. pp1_v2: proSLS1 => (nothing)
   modifier: proSLS1
   rate = proSLS1_degradation_rate * proSLS1
3. pp5_v1: (nothing) => proLAMDAR
   modifiers: LAMDAR (raises the rate)
   rate = pp5_translation_rate * p1_strength * LAMDAR
4. pp5_v2: proLAMDAR => (nothing)
   modifier: proLAMDAR
   rate = proLAMDAR_degradation_rate * proLAMDAR
5. ia1_bind_forward: IPTG + ia1_ActiveTF => ia1_InactiveTF
   modifiers: IPTG, ia1_ActiveTF
   rate = IPTG * ia1_ActiveTF
6. ia1_bind_reverse: ia1_InactiveTF => IPTG + ia1_ActiveTF
   modifier: ia1_InactiveTF
   rate = ia1_Kd * ia1_InactiveTF
7. pp2_v1: (nothing) => proAUR1
   modifiers: AUR1 (raises the rate)
   rate = pp2_translation_rate * pAUR1_strength * AUR1
8. pp2_v2: proAUR1 => (nothing)
   modifier: proAUR1
   rate = proAUR1_degradation_rate * proAUR1
9. pp6_v1: (nothing) => proTETR
   modifiers: TETR (raises the rate)
   rate = pp6_translation_rate * p3_strength * TETR
10. pp6_v2: proTETR => (nothing)
   modifier: proTETR
   rate = proTETR_degradation_rate * proTETR
11. pp3_v1: (nothing) => proSLS4
   modifiers: SLS4 (raises the rate)
   rate = pp3_translation_rate * pSLS4_strength * SLS4
12. pp3_v2: proSLS4 => (nothing)
   modifier: proSLS4
   rate = proSLS4_degradation_rate * proSLS4
13. pp4_v1: (nothing) => proLACI
   modifiers: LACI (raises the rate)
   rate = pp4_translation_rate * p2_strength * LACI
14. pp4_v2: proLACI => (nothing)
   modifier: proLACI
   rate = proLACI_degradation_rate * proLACI

Rules and equations
- rs6 = 1 / (1 + (proTETR / tr4_Kd)^tr4_h)
- rs3 = 1 / (1 + (proLACI / tr6_Kd)^tr6_h)
- rs4 = 1 / (1 + (proLAMDAR / tr5_Kd)^tr5_h)
- rs5 = 1 / (1 + (proLACI / tr3_Kd)^tr3_h)
- LAMDAR = p1_strength * rs6
- LACI = p2_strength * rs4
- TETR = p3_strength * rs5
- rs1 = 1 / (1 + (proSLS1 / tr1_Kd)^tr1_h)
- rs2 = 1 / (1 + (proAUR1 / tr2_Kd)^tr2_h)
- ope1 = 1 / (1 + (ia1_ActiveTF / ia1_repression_Kd)^ia1_repression_h)
- as1 = (1 + (proSLS4 / ta1_Kd)^ta1_h - 1) / (1 + (proSLS4 / ta1_Kd)^ta1_h)
- SLS1 = pSLS1_strength * as1 * ope1 * rs3
- SLS4 = pSLS4_strength * rs2
- AUR1 = pAUR1_strength * rs1

Parameters
tr3_Kd = 1; tr3_h = 2; tr4_Kd = 1; tr4_h = 2; pSLS4_strength = 2.57; tr5_Kd = 1; tr5_h = 2; tr6_Kd = 1; tr6_h = 2; p1_strength = 2.5; p2_strength = 2.4; proLACI_degradation_rate = 0.07
p3_strength = 2.5; proSLS1_degradation_rate = 0.07; proSLS4_degradation_rate = 0.04; proLAMDAR_degradation_rate = 0.0415; proAUR1_degradation_rate = 0.1; ia1_Kd = 0.001; ia1_repression_Kd = 1; ia1_repression_h = 2; pAUR1_strength = 2.014; proTETR_degradation_rate = 0.08; ta1_Kd = 1; ta1_h = 2
pp2_translation_rate = 1; pp3_translation_rate = 1; pp4_translation_rate = 1; pp5_translation_rate = 1; pp6_translation_rate = 1; tr1_Kd = 1; tr1_h = 2; pSLS1_strength = 2.5; tr2_Kd = 1; tr2_h = 2